Pathway figure: Hexosamine Biosynthetic Pathway Links Innate Inflammation With Epithelial-Mesenchymal Plasticity in Airway Remodeling
Paper: The Hexosamine Biosynthetic Pathway Links Innate Inflammation With Epithelial-Mesenchymal Plasticity in Airway Remodeling. Allan R. Brasier, et al. Front Pharmacol. 2021;12:808735. PMC8727908, F4

Caption: Cross-talk of innate inflammation with the Unfolded Protein Response (UPR) regulates the Hexosamine Biosynthetic Pathway (HBP). The rnase activity of the IRE1α kinase mediates splicing of the XBP1 mRNA transcript forming XBP1s. Recent advances have shown that activation of the IκB kinase (IKK) interfaces with the UPR. Here IKK is required for phosphorylation of XBP1s on Ser 48 (pXBP1). In addition, IKKβ forms a complex with pXBP1s; the complex translocates into the nucleus. The IKK-pXPB1s complex is required for HBP activation, necessary for GFPT2 expression, restoration of proteostasis, and maintenance of XBP1 expression through an autoregulatory loop.
